Gentamicins
Macaca fascicularis, Comparative Toxicogenomics Database, MeSH D005839

Gentamicins results in increased expression of protein:
- ALB, B2M, CLU, CST3, LCN2 (PMID 28904298)
